Pathway: IMP biosynthesis via de novo pathway
Organism: Cereibacter sphaeroides (strain KD131 / KCTC 12085) (Rhodobacter sphaeroides)

Class: Purine metabolism

Sub-pathway: 5-amino-1-(5-phospho-D-ribosyl)imidazole from N(2)-formyl-N(1)-(5-phospho-D-ribosyl)glycinamide
Step 1 of 2: Phosphoribosylformylglycinamidine synthase subunit PurL, gene purL (RSKD131_1271), UniProt B9KSY5, EC 6.3.5.3
  N(2)-formyl-N(1)-(5-phospho-beta-D-ribosyl)glycinamide + L-glutamine + ATP + H2O = 2-formamido-N(1)-(5-O-phospho-beta-D-ribosyl)acetamidine + L-glutamate + ADP + phosphate + H(+) [RHEA:17129]
  Location: Cytoplasm
  Evidence for the pathway: by sequence model
Step 2 of 2: Phosphoribosylformylglycinamidine cyclo-ligase, gene purM (RSKD131_0268), UniProt B9KMR6, EC 6.3.3.1
  2-formamido-N(1)-(5-O-phospho-beta-D-ribosyl)acetamidine + ATP = 5-amino-1-(5-phospho-beta-D-ribosyl)imidazole + ADP + phosphate + H(+) [RHEA:23032]
  Location: Cytoplasm
  Evidence for the pathway: by sequence model

Sub-pathway: 5-formamido-1-(5-phospho-D-ribosyl)imidazole-4-carboxamide from 5-amino-1-(5-phospho-D-ribosyl)imidazole-4-carboxamide (10-formyl THF route)
Step 1 of 1: Bifunctional purine biosynthesis protein PurH, gene purH (RSKD131_2498), UniProt B9KP36, EC 2.1.2.3, 3.5.4.10
  (6R)-10-formyltetrahydrofolate + 5-amino-1-(5-phospho-beta-D-ribosyl)imidazole-4-carboxamide = 5-formamido-1-(5-phospho-D-ribosyl)imidazole-4-carboxamide + (6S)-5,6,7,8-tetrahydrofolate [RHEA:22192]
  IMP + H2O = 5-formamido-1-(5-phospho-D-ribosyl)imidazole-4-carboxamide [RHEA:18445]
  Evidence for the pathway: by sequence model

Sub-pathway: IMP from 5-formamido-1-(5-phospho-D-ribosyl)imidazole-4-carboxamide
Step 1 of 1: Bifunctional purine biosynthesis protein PurH, gene purH (RSKD131_2498), UniProt B9KP36, EC 2.1.2.3, 3.5.4.10
  (6R)-10-formyltetrahydrofolate + 5-amino-1-(5-phospho-beta-D-ribosyl)imidazole-4-carboxamide = 5-formamido-1-(5-phospho-D-ribosyl)imidazole-4-carboxamide + (6S)-5,6,7,8-tetrahydrofolate [RHEA:22192]
  IMP + H2O = 5-formamido-1-(5-phospho-D-ribosyl)imidazole-4-carboxamide [RHEA:18445]
  Evidence for the pathway: by sequence model
